A compound

## Properties
- Formula: C20H21N7O7
- Exact mass: 471.1502
- Mol weight: 471.42

## Reactions
- ATP + Formate + Dihydrofolate <=> ADP + Orthophosphate + this compound (R02238, EC 6.3.4.17)

This compound is 10-Formyldihydrofolate.
KEGG compound C03204

## Cross-references
- CAS: 28459-40-7
- PubChem: 6080
- NIKKAJI: J527.535K
